Lbp (MGI:MGI:1098776)
Organism: Mus musculus
Type: Gene Ontology causal activity model

Annotated activities:
- Lbp has lipopolysaccharide binding [direct assay: PMID 11079463]
- Lbp has lipoteichoic acid binding [sequence orthology: GO_REF:0000008]
- Lbp acts causally upstream of or within cellular response to lipoteichoic acid [sequence orthology: GO_REF:0000008]
- Lbp acts causally upstream of or within defense response to Gram-negative bacterium (input Salmonella enterica subsp. enterica serovar Typhimurium str. 14028S) [mutant phenotype: PMID 12055258]
- Lbp acts causally upstream of or within cellular response to lipopolysaccharide [sequence orthology: GO_REF:0000008]
- Lbp acts causally upstream of or within positive regulation of neutrophil chemotaxis [mutant phenotype: PMID 12055258]
- Lbp acts causally upstream of or within positive regulation of chemokine production [mutant phenotype: PMID 12055258]
- Lbp acts causally upstream of or within positive regulation of tumor necrosis factor production [mutant phenotype, sequence orthology: GO_REF:0000008, PMID 12055258]
- Lbp acts causally upstream of or within leukocyte chemotaxis involved in inflammatory response (occurs in peritoneal cavity) [mutant phenotype: PMID 12055258]
- Lbp acts causally upstream of or within response to lipopolysaccharide (occurs in peritoneal cavity) [mutant phenotype: PMID 12055258]
Other statements:
- Lbp (located in extracellular region (part of peritoneal fluid)) [direct assay: PMID 12055258]
- Lbp (located in extracellular region (part of serum)) [direct assay: PMID 12055258]